(-)-threo-iso(homo)3-citrate hydro-lyase
KEGG reaction R10396

Equation:
cis-(Homo)3-aconitate + H2O <=> (-)-threo-Iso(homo)3-citrate

Compounds:
* H2O (C00001, H2O)
* (-)-threo-Iso(homo)3-citrate (C16600, C9H14O7)
* cis-(Homo)3-aconitate (C20582, C9H12O6)

Substrate-product pairs:
* (-)-threo-Iso(homo)3-citrate / cis-(Homo)3-aconitate (RC00618)

Pathways:
* Methane metabolism (map00680)
* Metabolic pathways (map01100)
* Microbial metabolism in diverse environments (map01120)
* 2-Oxocarboxylic acid metabolism (map01210)

Modules:
* 2-Oxocarboxylic acid chain extension, 2-oxoglutarate => 2-oxoadipate => 2-oxopimelate => 2-oxosuberate (M00608)

Enzymes:
* methanogen homoaconitase (EC 4.2.1.114)

Orthologs:
* methanogen homoaconitase large subunit (aksD, K16792)
* methanogen homoaconitase small subunit (aksE, K16793)

Comment:
* the second step of two-step reaction (see R10394, R10395+R10396)

Cross-references:
* RHEA: 68423

References:
* Howell DM et al. Identification of enzymes homologous to isocitrate dehydrogenase that are involved in coenzyme B and leucine biosynthesis in methanoarchaea. J Bacteriol 182:5013-6 (2000) PMID:10940051
